MNXR200012: reaction in the MetaNetX namespace

Reaction: D-ribitol 5-phosphate (MNXM1092921) [side 1] + an [HPr]-L-histidine (MNXM162244) [side 1] = an [HPr protein]-Npi-phospho-L-histidine (MNXM162243) [side 1] + ribitol (MNXM1820) [side 2]
Mass and charge balanced. Transport between compartments.
EC numbers: 2.7.1

The same reaction in each source database:
- MetaCyc RXN-23383: an [HPr protein]-Npi-phospho-L-histidine [inside] + ribitol [outside] => D-ribitol 5-phosphate [inside] + an [HPr]-L-histidine [inside]
